Organism: Mus musculus
Source: miRTarBase
Content: experimentally tested microRNA to target interactions; genes are those of the organism named

Weak evidence from HITS-CLIP聽, PMID 24038734 (2):
Timp3 Mapk8ip2

microRNA: hsa-miR-6867-3p
